Phosphorylation of STING1 by EGFR promotes cGAS-STING signaling, while inhibiting STING1 ability to promotes autophagy (Human)
Organism: Homo sapiens
Type: Gene Ontology causal activity model

Activities:
1. protein tyrosine kinase activity, enabled by EGFR [direct assay: PMID 32926474]
   input: STING1 [PMID 32926474]
   occurs in: plasma membrane [PMID 11336639]
   part of: positive regulation of cGAS/STING signaling pathway (part of negative regulation of macroautophagy) [PMID 32926474]
   directly negatively regulates (-) step 2 (STING1 proton channel activity) [direct assay: PMID 32926474]
   directly positively regulates (+) step 4 (STING1 signaling adaptor activity) [direct assay: PMID 32926474]
2. proton channel activity, enabled by STING1 [direct assay: PMID 37535724]
   occurs in: Golgi membrane [PMID 37535724]
   part of: autophagosome assembly [PMID 37535724]
3. protein serine/threonine kinase activity, enabled by TBK1 [direct assay: PMID 25636800]
   input: STING1 [PMID 25636800]
   occurs in: cytosol [PMID 21813773]
   part of: activation of innate immune response [PMID 25636800]
   directly positively regulates (+) step 4 (STING1 signaling adaptor activity) [direct assay: PMID 25636800]
4. signaling adaptor activity, enabled by STING1 [direct assay: PMID 25636800]
   input: IRF3 [PMID 25636800]; TBK1 [PMID 25636800]
   occurs in: endoplasmic reticulum-Golgi intermediate compartment membrane [PMID 32690950]
   part of: cGAS/STING signaling pathway [PMID 25636800]
   small-molecule activator (+): 2'-3'-cGAMP(2-)
   directly positively regulates (+) step 5 (TBK1 protein serine/threonine kinase activity) [direct assay: PMID 25636800]
5. protein serine/threonine kinase activity, enabled by TBK1 [direct assay: PMID 25636800]
   input: IRF3 [PMID 25636800]
   occurs in: cytosol [PMID 21813773]
   part of: positive regulation of type I interferon production [PMID 25636800]
6. 2',3'-cyclic GMP-AMP synthase activity, enabled by CGAS [direct assay: PMID 32911482, PMID 32912999]
   occurs in: cytosol [PMID 31544964]
   output: 2'-3'-cGAMP(2-) [PMID 32911482]
   part of: cGAS/STING signaling pathway [PMID 32911482, PMID 32912999]

Gene products: CGAS, EGFR, IRF3, STING1, TBK1